RHEA:62248: chloroacetaldehyde + NADP(+) + H2O = chloroacetate + NADPH + 2 H(+)

Participants:
- chloroacetaldehyde: CHEBI:27871; formula C2H3ClO, charge 0; SMILES O=CCCl
- NADP(+) [NADP(3−)]: CHEBI:58349; formula C21H25N7O17P3, charge -3; SMILES NC(=O)c1ccc[n+]([C@@H]2O[C@H](COP(=O)([O-])OP(=O)([O-])OC[C@H]3O[C@@H](n4cnc5c(N)ncnc54)[C@H](OP(=O)([O-])[O-])[C@@H]3O)[C@@H](O)[C@H]2O)c1
- H2O [water]: CHEBI:15377; formula H2O, charge 0; SMILES O
- chloroacetate: CHEBI:23123; formula C2H2ClO2, charge -1; SMILES O=C([O-])CCl
- NADPH [NADPH(4−)]: CHEBI:57783; formula C21H26N7O17P3, charge -4; SMILES NC(=O)C1=CN([C@@H]2O[C@H](COP(=O)([O-])OP(=O)([O-])OC[C@H]3O[C@@H](n4cnc5c(N)ncnc54)[C@H](OP(=O)([O-])[O-])[C@@H]3O)[C@@H](O)[C@H]2O)C=CC1
- 2 x H(+) [hydron]: CHEBI:15378; formula H, charge 1; SMILES [H+]
Reaction SMILES (left to right): [H]C(=O)CCl.NC(=O)C1=CC=C[N+]([C@@H]2O[C@H](COP(=O)([O-])OP(=O)([O-])OC[C@H]3O[C@@H](N4C=NC5=C4N=CN=C5N)[C@H](OP(=O)([O-])[O-])[C@@H]3O)[C@@H](O)[C@H]2O)=C1.[H]O[H]>>O=C([O-])CCl.NC(=O)C1=CN([C@@H]2O[C@H](COP(=O)([O-])OP(=O)([O-])OC[C@H]3O[C@@H](N4C=NC5=C4N=CN=C5N)[C@H](OP(=O)([O-])[O-])[C@@H]3O)[C@@H](O)[C@H]2O)C=CC1.[H+].[H+]
Status: approved, chemically balanced.
Gene Ontology function: GO:0033721 aldehyde dehydrogenase (NADP+) activity
Specific form of: an aldehyde + NADP(+) + H2O = a carboxylate + NADPH + 2 H(+) (RHEA:11888)

Enzymes curated in Swiss-Prot (1 proteins, 1 organisms):
- Escherichia coli (strain K12): aldB, Aldehyde dehydrogenase B (P37685; experimental; PMID:15659684)

Literature: PMID:16758275, PMID:15659684
